STEAP4
Organism: Homo sapiens

Complexes listed under this subunit:
STEAP4 x3 [PDB; PDB:6hcy, PDB:6hd1]